Pathway figure: Hereditary Hemorrhagic Telangiectasia
Paper: Review of Pharmacological Strategies with Repurposed Drugs for Hereditary Hemorrhagic Telangiectasia Related Bleeding. Virginia Albiñana, et al. J Clin Med. 2020 Jun;9(6):1766. PMC7356836, F1
Candidate Homo sapiens genes, from OCR of the figure and alias matching: ACVRL1, TGFB1, TGFB2, TGFB3, BMP10, GDF2, SMAD1, SMAD2, SMAD5, SMAD6, SMAD9, SMAD3, SMAD4, SMAD7

Caption: Hereditary Hemorrhagic Telangiectasia. (A). Clinical manifestations of HHT, Curaçao criteria. Telangiectasias in ear, hands, tongue, and lips; arteriovenous malformations in internal organs, epistaxis and family history. (B). TGF-β/BMP9/10 signaling pathway in endothelial cells. Once the ligand binds to its receptor complex formed by the kinase receptors I and II, and the auxiliary receptor III (endoglin), the signaling cascade leads to the phosphorylation of Smad proteins. The translocation of the Smad protein complex into the nucleus results in transcriptional regulation on target genes. Endothelial cells (EC) express two types of type I kinase Receptors: ALK1 and ALK5.
